MIBiG BGC0000320: cereulide

Organism: Bacillus cereus (NCBI taxon 1396)
Biosynthetic class: NRPS, Type I
Locus: DQ360825.1. Evidence linking the locus to the compound: Knock-out studies; Enzymatic assays
Annotation: completeness complete, quality questionable.

Compounds
- cereulide: C57H96N6O18, 1152.6781 Da; SMILES CC(C)C[C@H]1OC(=O)[C@@H](NC(=O)[C@@H](OC(=O)[C@@H](C)NC(=O)[C@@H](CC(C)C)OC(=O)[C@@H](NC(=O)[C@@H](OC(=O)[C@@H](C)NC(=O)[C@@H](CC(C)C)OC(=O)[C@@H](NC(=O)[C@@H](OC(=O)[C@@H](C)NC1=O)C(C)C)C(C)C)C(C)C)C(C)C)C(C)C)C(C)C; bioactivity: cytotoxic; database ids npatlas:NPA01776

Genes, in cluster order
- ABD14705.1 (62 aa, + strand): hypothetical protein
- ABD14706.1 (159 aa, - strand): CAAX amino terminal protease. predicted role: biosynthetic, additional; domains Abi
- ABD14707.1 (436 aa, + strand): pXO-14-like conserved protein
- cesH (ABD14708.1; 269 aa, + strand): CesH. predicted role: biosynthetic, additional; domains PF00561, Abhydrolase_6
- cesP (ABD14709.1; 251 aa, + strand): CesP. predicted role: biosynthetic, additional; domain order ACPS
- cesT (ABD14710.1; 237 aa, + strand): CesT. predicted role: biosynthetic, additional; domain order Thioesterase
- cesA (ABD14711.1; 3391 aa, + strand): cesA. role: scaffold biosynthesis (shown by activity assay); domain order AMP-binding - PKS_KR - PCP - Condensation_LCL - AMP-binding - PCP - Epimerization - TIGR01720 - Condensation_DCL
- cesB (ABD14712.1; 2681 aa, + strand): cesB. role: scaffold biosynthesis (shown by knock-out); domain order CAL_domain - PKS_KR - PCP - Condensation_LCL - AMP-binding - PCP - Thioesterase
- cesC (ABD14713.1; 291 aa, + strand): CesC. predicted role: transport
- cesD (ABD14714.1; 268 aa, + strand): CesD
- ABD14715.1 (137 aa, + strand): pXO-11-like hypothetical protein
- ABD14716.1 (642 aa, + strand): reverse transcriptase
- ABD14717.1 (336 aa, + strand): pXO1-10-like hypothetical protein
- ABD14718.1 (995 aa, + strand): pXO1-8-like hypothetical protein

Assembly line
Module 0 on cesA (NRPS type1): adenylation selecting 2-ketoisocaproic acid [Activity assay]
Module 1 on cesA (NRPS type1): condensation (LCL) - adenylation selecting alanine [Sequence-based prediction] - epimerase
Module 2 on cesB (NRPS type1): adenylation selecting 2-ketoisovaleric acid [Activity assay]
Module 3 on cesB (NRPS type1): condensation (LCL) - adenylation selecting valine [Sequence-based prediction]

Operon: cesB, cesP, cesT, cesC, cesD, cesA (RACE)

References: PMID 15640177, PMID 16512902, PMID 16910662, PMID 17041058, PMID 20038713, PMID 19994891, PMID 19246763, PMID 22571587, PMID 8082824, PMID 10429194